bco1 (ZFIN:ZDB-GENE-010508-1)
GO-CAM causal activity model. Organism: Danio rerio.

Annotated activities:
- bco1 has beta-carotene 15,15'-dioxygenase activity [direct assay: PMID 12668631]
- bco1 has ferrous iron binding [author statement without traceable support: PMID 12668631]
- bco1 acts causally upstream of or within hindbrain development [mutant phenotype: PMID 12668631]
- bco1 acts causally upstream of or within eye photoreceptor cell differentiation [mutant phenotype: PMID 15654843]